MNXR204499: reaction in the MetaNetX namespace

Reaction: 4,8-dimethylnonanoyl-CoA (MNXM1104447) + (S)-carnitine (MNXM1105736) = CoA (MNXM727276) + O-4,8-dimethylnonanoyl-(R)-carnitine (MNXM8138)
Mass and charge balanced.

The same reaction in each source database:
- VMH CSNAT2x: L-Carnitine + 4,8 dimethylnonanoyl-CoA => Coenzyme A + 4,8-dimethylnonanoyl carnitine
- VMH DMNONCOACRNCPT1: L-Carnitine + 4,8 dimethylnonanoyl-CoA => Coenzyme A + 4,8-dimethylnonanoyl carnitine
- VMH DMNONCRNCPT2: Coenzyme A + 4,8-dimethylnonanoyl carnitine => L-Carnitine + 4,8 dimethylnonanoyl-CoA
